Relations between molecules in a Homo sapiens pathway from HumanCyc.
The pairs below are inferred automatically from reactions and complexes. Any citations are for those, not for the pair itself.

- Each of ABHD5, LPCAT3, MBOAT1, MBOAT2, MBOAT7 catalyses a step that precedes the step catalysed by CDS1 [PMID 9115637]; CDS2, PCNA, PROKR2, TMEM230 [PMID 9889000].
- Each of AGPAT1, AGPAT2, AGPAT3, AGPAT4, AGPAT5, LCLAT1, LPCAT4 catalyses a step that precedes the step catalysed by CDS1 [PMID 3718705, 9115637, 9212163, 9407135, 9461603, 15367102 and 8 more]; CDS2, PCNA, PROKR2, TMEM230 [PMID 9889000].
- Each of GPAM, GPAT2 catalyses a step that precedes the step catalysed by ABHD5, AGPAT1, AGPAT2, AGPAT3, AGPAT4, LCLAT1, LPCAT3, LPCAT4, MBOAT1, MBOAT2, MBOAT7; AGPAT5 [PMID 18238778, 18718904, 19336658, 21173190].
- GPAT3 catalyses a step that precedes the step catalysed by ABHD5, AGPAT1, AGPAT2, AGPAT3, AGPAT4, AGPAT5, LCLAT1, LPCAT3, LPCAT4, MBOAT1, MBOAT2, MBOAT7.
- GPAT4 catalyses a step that precedes the step catalysed by ABHD5, LPCAT3, MBOAT1, MBOAT2, MBOAT7; AGPAT1, AGPAT2, AGPAT3, AGPAT4, AGPAT5, LCLAT1, LPCAT4 [PMID 9212163, 9461603, 15367102, 16495223, 16620771, 16704971 and 7 more].
- 1-acyl-sn-glycerol 3-phosphate is consumed under control of ABHD5, LPCAT3, MBOAT1, MBOAT2, MBOAT7; AGPAT1, AGPAT2, AGPAT3, AGPAT4, LCLAT1, LPCAT4 [PMID 9212163, 9461603, 15367102, 16495223, 16620771, 16704971 and 5 more]; AGPAT5 [PMID 9212163, 9461603, 15367102, 16495223, 16620771, 16704971 and 6 more].
- acyl-CoA is consumed under control of ABHD5; AGPAT1 [PMID 838734, 9212163, 9461603, 15367102, 16495223, 16620771 and 6 more]; AGPAT2, AGPAT3, AGPAT4, GPAT3 [PMID 9212163, 9461603, 15367102, 16495223, 16620771, 16704971 and 5 more]; AGPAT5 [PMID 9212163, 9461603, 15367102, 16495223, 16620771, 16704971 and 6 more]; GPAM, GPAT2 [PMID 18238778, 18718904, 19336658]; GPAT4 [PMID 9212163, 9461603, 15367102, 16495223, 16620771, 16704971 and 7 more]; LCLAT1 [PMID 9212163, 9461603, 15152008, 15367102, 16495223, 16620771 and 7 more]; LPCAT3, MBOAT2 [PMID 16243729, 16704971, 16864775, 17182612, 18195019, 18287005 and 4 more]; LPCAT4 [PMID 9212163, 9461603, 15367102, 15485873, 16243729, 16495223 and 14 more]; MBOAT1 [PMID 18195019, 18287005, 18458083, 18772128, 18781350, 19351971]; MBOAT7 [PMID 18094042, 18772128].
- 1,2-diacyl-sn-glycerol 3-phosphate is consumed under control of CDS1 [PMID 9115637]; CDS2, PCNA, PROKR2, TMEM230 [PMID 9889000].
- CTP(4-) is consumed under control of CDS1 [PMID 3718705, 9115637, 9407135]; CDS2 [PMID 3718705, 8380172, 9407135, 9889000]; PCNA, PROKR2, TMEM230 [PMID 9889000].
- sn-glycerol 3-phosphate(2-) is consumed under control of GPAM, GPAT2 [PMID 18238778, 18718904, 19336658]; GPAT3; GPAT4 [PMID 17170135, 18238778, 18718904].
- 1-acyl-sn-glycerol 3-phosphate is used to produce 1,2-diacyl-sn-glycerol 3-phosphate; coenzyme A(4-) [PMID 9212163, 9461603, 15367102, 16495223, 16620771, 16704971 and 6 more].
- acyl-CoA is used to produce 1-acyl-sn-glycerol 3-phosphate [PMID 17170135, 18238778, 18718904, 19336658]; 1,2-diacyl-sn-glycerol 3-phosphate; coenzyme A(4-) [PMID 4721607, 8049197, 8186247, 8241273, 8407899, 9212163 and 65 more].
- Each of 1,2-diacyl-sn-glycerol 3-phosphate, CTP(4-) is used to produce CDP-diacylglycerol.
- sn-glycerol 3-phosphate(2-) is used to produce 1-acyl-sn-glycerol 3-phosphate [PMID 17170135, 18238778, 18718904, 19336658]; coenzyme A(4-) [PMID 12573444, 17170135, 17389595, 18238778, 18718904, 19336658].
- glycerone phosphate(2-) is used to produce sn-glycerol 3-phosphate(2-) [PMID 7772607, 11385633, 16460752, 17045662, 19666841].
- ABHD5 controls production of 1,2-diacyl-sn-glycerol 3-phosphate, coenzyme A(4-).
- AGPAT1 controls production of 1,2-diacyl-sn-glycerol 3-phosphate; coenzyme A(4-) [PMID 838734, 9212163, 9461603, 15367102, 16495223, 16620771 and 6 more].
- Each of AGPAT2, AGPAT4 controls production of 1,2-diacyl-sn-glycerol 3-phosphate; coenzyme A(4-) [PMID 9212163, 9461603, 15367102, 16495223, 16620771, 16704971 and 5 more].
- AGPAT3 controls production of 1,2-diacyl-sn-glycerol 3-phosphate; coenzyme A(4-) [PMID 9212163, 9461603, 12925777, 15367102, 16495223, 16620771 and 10 more].
- AGPAT5 controls production of 1,2-diacyl-sn-glycerol 3-phosphate; coenzyme A(4-) [PMID 9212163, 9461603, 15367102, 16495223, 16620771, 16704971 and 6 more].
- CDS1 controls production of CDP-diacylglycerol [PMID 9115637].
- Each of CDS2, PCNA, PROKR2, TMEM230 controls production of CDP-diacylglycerol [PMID 9889000].
- Each of GPAM, GPAT2 controls production of 1-acyl-sn-glycerol 3-phosphate, coenzyme A(4-) [PMID 18238778, 18718904, 19336658].
- GPAT3 controls production of 1-acyl-sn-glycerol 3-phosphate; coenzyme A(4-) [PMID 9212163, 9461603, 15367102, 16495223, 16620771, 16704971 and 5 more].
- GPAT4 controls production of 1-acyl-sn-glycerol 3-phosphate [PMID 17170135, 18238778, 18718904]; coenzyme A(4-) [PMID 9212163, 9461603, 15367102, 16495223, 16620771, 16704971 and 7 more].
- LCLAT1 controls production of 1,2-diacyl-sn-glycerol 3-phosphate; coenzyme A(4-) [PMID 9212163, 9461603, 15152008, 15367102, 16495223, 16620771 and 7 more].
- Each of LPCAT3, MBOAT2 controls production of 1,2-diacyl-sn-glycerol 3-phosphate; coenzyme A(4-) [PMID 16243729, 16704971, 16864775, 17182612, 18195019, 18287005 and 4 more].
- LPCAT4 controls production of 1,2-diacyl-sn-glycerol 3-phosphate; coenzyme A(4-) [PMID 9212163, 9461603, 15367102, 15485873, 16243729, 16495223 and 14 more].
- MBOAT1 controls production of 1,2-diacyl-sn-glycerol 3-phosphate; coenzyme A(4-) [PMID 18195019, 18287005, 18458083, 18772128, 18781350, 19351971].
- MBOAT7 controls production of 1,2-diacyl-sn-glycerol 3-phosphate; coenzyme A(4-) [PMID 18094042, 18772128].
- 1-acyl-sn-glycerol 3-phosphate reacts with acyl-CoA [PMID 9212163, 9461603, 15367102, 16495223, 16620771, 16704971 and 6 more].
- acyl-CoA reacts with sn-glycerol 3-phosphate(2-) [PMID 17170135, 18238778, 18718904, 19336658].
- 1,2-diacyl-sn-glycerol 3-phosphate reacts with CTP(4-).

Genes (21): ABHD5, AGPAT1, AGPAT2, AGPAT3, AGPAT4, AGPAT5, CDS1, CDS2, GPAM, GPAT2, GPAT3, GPAT4, LCLAT1, LPCAT3, LPCAT4, MBOAT1, MBOAT2, MBOAT7, PCNA, PROKR2, TMEM230
Small molecules (8): 1,2-diacyl-sn-glycerol 3-phosphate; 1-acyl-sn-glycerol 3-phosphate; CDP-diacylglycerol; CTP(4-); acyl-CoA; coenzyme A(4-); glycerone phosphate(2-); sn-glycerol 3-phosphate(2-)

Pathway: CDP-diacylglycerol biosynthesis